MADD: innate immunity interactions
Curated in InnateDB. Organism: Homo sapiens.

- GRK5 physically associates with MADD (physical association). pull down, epithelial cell, breast adenocarcinoma cell line, PMID 22952844